Ethanol metabolism resulting in production of ROS by CYP2E1
Mus musculus pathway, WikiPathways WP4265
Classified as: xenobiotic metabolic pathway

Metabolism of Ethanol resulting in production of ROS by CYP2E1.
Also includes a list of other CYP2E1 substrates and their metabolite outcomes. This pathway is also available for rat and human.

Interactions (the order is not curated; it follows the arrows of the diagram):
1. ethanol => acetaldehyde + ROS (catalysed by Cyp2e1 (itself inhibited by siRNA (Diallyl sulfide)))
2. Promoter (Sp1, Cyp2e1) -> Cyp2e1
3. Cyp2e1 -> ROS
4. ROS -> [Oxidative Stress (Mus musculus)]
5. ROS -> Protein kinase C (Prkcd) (inhibited by Vitamin C)
6. ROS -> (Map2k2, Map2k1) (dashed line)
7. Protein kinase C (Prkcd) -> Mapk8 (inhibited by PKCζ siRNA; PPSI (staurosporine))
8. Mapk8 -> Sp1 {P} (inhibited by SP600125)
9. Sp1 {P} -> Sp1 [nucleus]
10. (Map2k2, Map2k1) -> Nfe2l2 (inhibited by U0126; dashed line)
11. Nfe2l2 -> ARE (Maff, Mafg, Mafk, Nfe2l2)

Also drawn, without a connecting line: NAPQI; Acetaminophen; Enflurane; Isoflurane; Trifluoroacetic acid; Fluoride; Halothane; Sevoflurane; Methoxyflurane; Chlorzoxazone; 6-Hydroxychlorzoxazone

Genes and proteins (10): Mapk8, Cyp2e1, Sp1, Map2k2, Maff, Mafg, Prkcd, Map2k1, Mafk, Nfe2l2

Metabolites: staurosporine, Fluoride, Enflurane, acetaldehyde, ethanol, Halothane, Vitamin C, Diallyl sulfide, Sevoflurane, 6-Hydroxychlorzoxazone, Isoflurane, NAPQI, Methoxyflurane, Acetaminophen, Chlorzoxazone, U0126, Trifluoroacetic acid

Linked pathways: Oxidative Stress (Mus musculus)
Diagram labels: Stressors converted by CYP2E1; Outcome metabolite; Substrate; 2-Difluoromethoxy-2,2 -difluoroacetic acid; Nucleus
References:
- Jin M et al. (2013) Regulation of cytochrome P450 2e1 expression by ethanol: role of oxidative stress-mediated pkc/jnk/sp1 pathway. Cell Death Dis. PMID 23519123